Pebp1 (phosphatidylethanolamine binding protein 1)
Mus musculus, PhosphoSitePlus regulatory sites

Protein type: Lipid-binding; Protein kinase, regulatory subunit
UniProt: P70296

Modified sites with a known effect (1):
- S109 phosphorylation: VLSDYVGsGPPSGTG | domain PBP | function: molecular association, regulation | protein binding: TBK1 (induced) | PMID 28411188
